dicyclohexyl phthalate
Mus musculus, Comparative Toxicogenomics Database, MeSH C036042

Dicyclohexyl phthalate results in increased expression of mRNA:
- Abcb1a, Cyp3a11, Gsta1, Npc1l1 (PMID 34851150)

Dicyclohexyl phthalate results in increased activity of protein:
- Nr3c1 (PMID 19927138)

Interactions in context:
- [dicyclohexyl phthalate results in increased activity of NR1I2 protein] which results in increased expression of GBA1 mRNA (PMID 34851150)
- dicyclohexyl phthalate inhibits the reaction [Vitamin A results in increased expression of HOXA1 mRNA] (PMID 27532513)
- dicyclohexyl phthalate promotes the reaction [NR1I2 protein binds to MTTP promoter] (PMID 34851150)
- [dicyclohexyl phthalate results in increased activity of NR1I2 protein] which results in increased expression of NEU3 mRNA (PMID 34851150)
- dicyclohexyl phthalate promotes the reaction [NR1I2 protein binds to NPC1L1 promoter] (PMID 34851150)
- dicyclohexyl phthalate binds to and results in increased activity of NR1I2 protein (PMID 34851150)
- NR1I2 affects the reaction [dicyclohexyl phthalate results in increased abundance of Ceramides] (PMID 34851150)

Effects on cell and tissue processes:
- [dicyclohexyl phthalate affects regulation of cholesterol metabolic process] which results in increased abundance of Cholesterol, in Plasma (PMID 34851150)
- [dicyclohexyl phthalate affects regulation of cholesterol metabolic process] which results in increased abundance of Cholesterol, LDL, in Plasma (PMID 34851150)
